MNXR195331: reaction in the MetaNetX namespace

Reaction: (2E)-geranyl diphosphate (MNXM100) = diphosphate (MNXM11) + limonene (MNXM741618)
Mass and charge balanced.
EC numbers: 4.2.3

The same reaction in each source database:
- Rhea 68640: (2E)-geranyl diphosphate = limonene + diphosphate
- SABIO-RK 15979: Geranyl diphosphate = Diphosphate + Limonene
